N-hydroxy-3-(4-((2-(2-methylpyrazolo(1,5-a)pyridin-3-yl)ethylamino)methyl)phenyl)acrylamide
Homo sapiens, Comparative Toxicogenomics Database, MeSH C561236

Effects on cell and tissue processes:
- N-hydroxy-3-(4-((2-(2-methylpyrazolo(1,5-a)pyridin-3-yl)ethylamino)methyl)phenyl)acrylamide results in decreased cell population proliferation, in HCT116 Cells (PMID 21650221)
